Protein: MAP2K5 (mitogen-activated protein kinase kinase 5)
Species: Homo sapiens
Database: PhosphoSitePlus regulatory sites
Protein type: EC 2.7.12.2; KINASE; Kinase, protein; Protein kinase, STE; Protein kinase, dual-specificity (non-receptor)
UniProt: Q13163

Modified sites with a known effect (2):
- S311 phosphorylation: VSTQLVNsIAKTYVG | domain Pkinase | function: molecular association, regulation; intracellular localization; enzymatic activity, induced | protein binding: ERK5 (disrupted) | PMID 14583600; 7759517
- T315 phosphorylation: LVNSIAKtYVGTNAY | domain Pkinase | function: molecular association, regulation; intracellular localization; enzymatic activity, induced | protein binding: ERK5 (disrupted) | PMID 14583600; 7759517
